# Sema3f
Organism: Rattus norvegicus

Receptors in cell-cell communication lists:
- Nrp1 (Neuropilin-1): listed by ConnectomeDB2025; inferred from the human pair; PMID 15802023, 9331348
- Nrp2 (Neuropilin-2): listed by ConnectomeDB2025; PMID 15721238, 26156437, 9331348, 9856463
- Plxna1: listed by ConnectomeDB2025; inferred from the human pair; PMID 11239433, 26156437
- Plxna2: listed by ConnectomeDB2025; inferred from the human pair; PMID 11239433
- Plxna3 (Plexin-A3): listed by ConnectomeDB2025; inferred from the human pair; PMID 15721238, 25143608